IFA38, ketoreductase (Saccharomyces cerevisiae S288c)
=====================================================

Lipid-related gene in the LIPID MAPS Proteome Database (LMP007373). Gene ID 852456. UniProt P38286.

Synonyms: -
EC Number: 1.1.1.330
Catalytic Activity: A very-long-chain (3R)-3-hydroxyacyl-CoA + NADP(+) = a very-long-chain 3-oxoacyl-CoA + NADPH
Catalytic Activity: A very-long-chain (3R)-3-hydroxyacyl-CoA + NADP(+) = a very-long-chain 3-oxoacyl-CoA + NADPH. {ECO:0000255 HAMAP-Rule:MF_03107, ECO:0000269 PubMed:12087109}.
Function: Component of the microsomal membrane bound fatty acid elongation system, which produces the 26-carbon very long-chain fatty acids (VLCFA) from palmitate. Catalyzes the reduction of the 3-ketoacyl-CoA intermediate that is formed in each cycle of fatty acid elongation. VLCFAs serve as precursors for ceramide and sphingolipids. {ECO:0000255 HAMAP-Rule:MF_03107, ECO:0000269 PubMed:11792704, ECO:0000269 PubMed:12087109, ECO:0000269 PubMed:12684876}.
Similarity: Belongs to the short-chain dehydrogenases/reductases (SDR) family
Similarity: Belongs to the short-chain dehydrogenases/reductases (SDR) family. {ECO:0000255 HAMAP-Rule:MF_03107}.
Subcellular Location: Endoplasmic reticulum membrane {ECO:0000255 HAMAP-Rule:MF_03107}; Single-pass membrane protein {ECO:0000255 HAMAP-Rule:MF_03107}.
Subcellular Location: Endoplasmic reticulum membrane ; Single-pass membrane protein .
Subunit: Interacts with the fatty acid elongation system components ELO3 and TSC13. {ECO:0000255 HAMAP-Rule:MF_03107, ECO:0000269 PubMed:12087109}.
KEGG pathways: Biosynthesis of secondary metabolites; Biosynthesis of unsaturated fatty acids; Fatty acid biosynthesis, elongation, endoplasmic reticulum; Fatty acid elongation; Fatty acid metabolism; Metabolic pathways
BioCyc pathways: very long chain fatty acid biosynthesis II
Reactome pathways: Androgen biosynthesis; Fatty acid, triacylglycerol, and ketone body metabolism; Fatty Acyl-CoA Biosynthesis; Metabolism; Metabolism of lipids and lipoproteins; Metabolism of steroid hormones and vitamin D; Synthesis of very long-chain fatty acyl-CoAs; Triglyceride Biosynthesis
GO function: ketoreductase activity (IMP)
GO process: fatty acid elongation (IMP); sphingolipid biosynthetic process (IMP); very long-chain fatty acid biosynthetic process (IMP)
GO component: endoplasmic reticulum (IDA); endoplasmic reticulum membrane (IDA); integral component of membrane (IEA)
Domains: 3_ketoreductase_fungal; Glucose/ribitol dehydrogenase; NAD(P)-binding domain; Short-chain dehydrogenase/reductase SDR; Short-chain dehydrogenase/reductase, conserved site